tributyltin
Cyprinus carpio, Comparative Toxicogenomics Database, MeSH C011559

Tributyltin affects the expression of mRNA:
- GH1, IGFBP3, NR3C1, PRL (PMID 26418422)

Tributyltin affects the activity of protein:
- CAT, GSR (PMID 26418422)

Tributyltin results in increased expression of protein:
- MT (PMID 26418422)

Effects on cell and tissue processes:
- tributyltin results in increased lipid oxidation, in Gills (PMID 26418422)
- tributyltin results in increased lipid oxidation, in Muscles (PMID 26418422)
- [tributyltin results in increased lipid oxidation] which results in increased abundance of Malondialdehyde, in Gills (PMID 26418422)
- [tributyltin results in increased lipid oxidation] which results in increased abundance of Malondialdehyde, in Muscles (PMID 26418422)
- tributyltin results in decreased positive regulation of P-type sodium:potassium-exchanging transporter activity, in Gills (PMID 26418422)
- tributyltin results in decreased positive regulation of P-type sodium:potassium-exchanging transporter activity, in Muscles (PMID 26418422)
- tributyltin results in decreased positive regulation of P-type sodium:potassium-exchanging transporter activity, in Liver (PMID 26418422)
- tributyltin results in decreased positive regulation of superoxide dismutase activity, in Gills (PMID 26418422)
- tributyltin results in decreased positive regulation of superoxide dismutase activity, in Muscles (PMID 26418422)
